Schematic diagram of Akkermansia muciniphila (AKK) ameliorating doxorubicin (DOX)-induced cardiotoxicity
Akkermansia muciniphila ameliorates doxorubicin-induced cardiotoxicity by regulating PPARα-dependent mitochondrial biogenesis. Hui Lin, et al. NPJ Biofilms Microbiomes. 2025;11(NA). PMC12102390, F9

AKK colonization increased serum tryptophan metabolite indole-3-propionic acid (IPA), which improved DOX-induced mitochondrial dysfunction by activating cardiac aryl hydrocarbon receptor (AhR)-dependent PPARα/PGC1α signaling pathway, which could attenuate DOX-induced cardiotoxicity
